MNXR192499: reaction in the MetaNetX namespace

Reaction: beta-cembratriene-ol (MNXM1107408) + diphosphate (MNXM11) = (2E,6E,10E)-geranylgeranyl diphosphate (MNXM728266) + H2O (WATER)
Mass and charge balanced.
EC numbers: 4.2.3

The same reaction in each source database:
- MetaCyc RXN18C3-21: geranylgeranyl diphosphate + H2O => beta-cembratriene-ol + diphosphate
